Regulon: PdhR regulon
Organism: Shewanella halifaxensis HAW-EB4
Source: RegPrecise 3
Regulator type: Transcription factor
Regulation mode: repressor
Size: 11 genes in 5 operons
Method: comparative genomics reconstruction; positions are relative to the first gene's start codon
Biological process: Pyruvate metabolism
Effector: Pyruvate
Regulator family: GntR/Others
Regulator locus tag: Shal_0475
Regulog: PdhR - Shewanellaceae

Regulated operons:
- deaD. Site: GATTGGTATTACCAATT at -142 (score 6). Genes: deaD (Shal_0628): Cold-shock DEAD-box protein A.
- pdhR-aceE-aceF-lpdA. Sites: CATTGGTCTGACCCCTA at -157 (score 4.4); AATTGGTAAGACCAATT at -39 (score 6.4). Genes: pdhR (Shal_0475): Transcriptional repressor for pyruvate dehydrogenase complex, GntR family; aceE (Shal_0476): Pyruvate dehydrogenase E1 component (EC 1.2.4.1); aceF (Shal_0477): Dihydrolipoamide acetyltransferase component of pyruvate dehydrogenase complex (EC 2.3.1.12); lpdA (Shal_0478): Dihydrolipoamide dehydrogenase of pyruvate dehydrogenase complex (EC 1.8.1.4) @ Dihydrolipoamide dehydrogenase (EC 1.8.1.4).
- oadG-oadA-oadB. Site: TTATGGTACGACCAATT at -196 (score 4.7). Genes: oadG (Shal_1235): Oxaloacetate decarboxylase gamma chain (EC 4.1.1.3); oadA (Shal_1236): Oxaloacetate decarboxylase alpha chain (EC 4.1.1.3); oadB (Shal_1237): Oxaloacetate decarboxylase beta chain (EC 4.1.1.3).
- pflB-pflA. Site: AATTGGTCTTACCAATT at -238 (score 6.4). Genes: pflB (Shal_2592): Pyruvate formate-lyase (EC 2.3.1.54); pflA (Shal_2593): Pyruvate formate-lyase activating enzyme (EC 1.97.1.4).
- pflX. Site: AATTGGTCTTACCAATT at -216 (score 6.4). Genes: pflX (Shal_2591): pyruvate formate lyase-related hypothetical transporter.
